Organism: Homo sapiens
Source: Surfaceome, functional category of intercellular communication
Parent category: transporter

Members (8):
SLC38A1, SLC38A11, SLC38A2, SLC38A4, SLC38A5, SLC38A8, SLC38A9, TMEM104

Category: slc38